Reaction: NADP+ + Decanoyl-[acp] <-> H+ + NADPH + trans-Dec-2-enoyl-[acp] (SABIO-RK)